MNXR199902: reaction in the MetaNetX namespace

Reaction: (2S)-4-propylidene-2,3-dihydropyrrole-2-carboxylate (MNXM1132240) + a reduced factor 420 (MNXM5291) = (2S)-4-propylidenepyrrolidine-2-carboxylate (MNXM1559806) + an oxidized factor 420 (MNXM737667)
Not balanced or not checked.
Compounds:
- (2S)-4-propylidene-2,3-dihydropyrrole-2-carboxylate (MNXM1132240; metacycM:CPD-22825), C8H10NO2, charge -1, SMILES CC/C=C1\C=N[C@H](C(=O)[O-])C1
- a reduced factor 420 (MNXM5291; metacycM:Reduced-Factor-F420), C19H22N3O11P*, charge -1, SMILES [*]C(=O)[C@H](C)OP(=O)([O-])OC[C@@H](O)[C@@H](O)[C@@H](O)CN1C2=CC(O)=CC=C2CC2=C1NC(=O)NC2=O
- (2S)-4-propylidenepyrrolidine-2-carboxylate (MNXM1559806; metacycM:CPD-25718), C8H12NO2, charge -1, SMILES CC/C=C1\CN[C@H](C(=O)[O-])C1
- an oxidized factor 420 (MNXM737667; metacycM:Oxidized-Factor-F420), C19H20N3O11P*, charge -1, SMILES [*]C(=O)[C@H](C)OP(=O)([O-])OC[C@@H](O)[C@@H](O)[C@@H](O)CN1C2=CC(O)=CC=C2C=C2C(=O)NC(=O)N=C21

The same reaction in each source database:
- MetaCyc RXN-23231: (2S)-4-propylidene-2,3-dihydropyrrole-2-carboxylate + a reduced factor 420 => (2S)-4-propylidenepyrrolidine-2-carboxylate + an oxidized factor 420
